Reactions and enzymes of one metabolic pathway
1. cholesterol + O2 + NADPH + H+ = cholesta-5,7-dien-3beta-ol + NADP+ + 2 H2O
   enzyme: cholesterol 7-desaturase (EC 1.14.19.21)
   note: natural substrates
   ids: MetaCyc RXN-16379; BRENDA BR51371
2. cholesterol + O2 + NADH + H+ = cholesta-5,7-dien-3beta-ol + NAD+ + 2 H2O
   enzyme: cholesterol 7-desaturase (EC 1.14.19.21)
   note: natural substrates
   ids: MetaCyc RXN-16379_WOP; BRENDA BR51371_WOP
3. 7-dehydrocholesterol = 14alpha-hydroxy-cholesta-4,7-diene-3,6-dione
   enzyme: no enzyme assigned
   note: This reaction type is classified as unknown conversions because it represents a series of undefined reactions as described in |CITS: [20837145]|.; natural substrates
   ids: MetaCyc RXN-14674
4. 2,22,25-trideoxyecdysone + oxidized electron carrier = 3-dehydro-2,22,25-deoxyecdysone + reduced two electron carrier
   enzyme:  (EC 1.1.99)
   note: natural substrates, generic
   ids: MetaCyc RXN-14676
5. 2,22,25-trideoxyecdysone + reduced [NADPH-hemoprotein reductase] + dioxygen = 2,22-dideoxyecdysone + oxidized [NADPH-hemoprotein reductase] + H2O
   enzyme:  (EC 1.14.14)
   note: natural substrates, generic, protein
   ids: MetaCyc RXN-14677
6. 2,22-dideoxyecdysone + reduced  adrenodoxin + dioxygen + H+ = 2-deoxyecdysone + oxidized adrenodoxin + H2O
   enzyme:  (EC 1.14.15)
   note: natural substrates, generic
   ids: MetaCyc RXN-14678
7. 2-deoxyecdysone + reduced  adrenodoxin + dioxygen + H+ = ecdysone + oxidized adrenodoxin + H2O
   enzyme:  (EC 1.14.15)
   note: natural substrates, generic
   ids: MetaCyc RXN-14679
8. 3-dehydro-2,22,25-deoxyecdysone + [reduced flavoprotein] + dioxygen = 3-dehydro-2,22-dideoxyecdysone + [oxidized flavoprotein] + H2O
   enzyme:  (EC 1.14.14)
   note: natural substrates, generic, protein
   ids: MetaCyc RXN-14680
9. 3-dehydro-2,22-dideoxyecdysone + reduced  adrenodoxin + dioxygen + H+ = 3-dehydro-2-deoxyecdysone + oxidized adrenodoxin + H2O
   enzyme:  (EC 1.14.15.M6)
   note: natural substrates, generic
   ids: MetaCyc RXN-14681
10. 3-dehydro-2-deoxyecdysone + reduced  adrenodoxin + dioxygen + H+ = 3-dehydroecdysone + oxidized adrenodoxin + H2O
   enzyme:  (EC 1.14.15)
   note: natural substrates, generic
   ids: MetaCyc RXN-14682
11. ecdysone + reduced  adrenodoxin + dioxygen + H+ = 20-hydroxyecdysone + oxidized adrenodoxin + H2O
   enzyme: ecdysone 20-monooxygenase (EC 1.14.99.22)
   note: natural substrates, generic
   ids: MetaCyc RXN-18799
12. 14alpha-hydroxy-cholesta-4,7-diene-3,6-dione + NADPH + H+ = 3-dehydro-2,22,25-deoxyecdysone + NADP+
   enzyme:  (EC 1.3.1)
   note: natural substrates
   ids: MetaCyc RXN-14675
13. 3-Dehydroecdysone + NADH + H+ <=> Ecdysone + NAD+
   enzyme:  (EC 1.1.1); 3alpha-hydroxysteroid 3-dehydrogenase (Si-specific) (EC 1.1.1.50)
   note: 3-dehydroecdysone 3beta-reductase; natural substrates
   ids: KEGG R08141; MetaCyc RXN-14683; SABIO-RK 15074
Gene names in square brackets are Swiss-Prot proteins with that EC number.

Pathway: ecdysone and 20-hydroxyecdysone biosynthesis (MetaCyc pathway; reactions matched in BKMS-react)